Organism: Homo sapiens
Source: CollecTRI2
Regulator class: DNA-binding transcription factor
Content: signed links from curated resources and from text mining of abstracts (ExTRI2); counts in brackets are statements of an increase or a decrease

Activated targets (1):
- BDNF (brain derived neurotrophic factor): ExTRI2 (2 up, 0 down); PMID 23842743

Regulator: DGKI (diacylglycerol kinase iota)
